Olfr1511 (MGI:MGI:3031345)
Organism: Mus musculus
Type: Gene Ontology causal activity model

Annotated activities:
- Or10g1b acts causally upstream of or within G protein-coupled receptor signaling pathway [PMID 14611657]
- Or10g1b acts causally upstream of or within sensory perception of smell [PMID 14611657]
- Or10g1b has olfactory receptor activity [PMID 14611657]
Other statements:
- Or10g1b (located in membrane) [PMID 14611657]